Organism: Homo sapiens
Source: UniProt tissue, tissue

Members (6):
BAGE, ENOX1, ENOX2, MAGEA1, MAGEA3, NUDCD1

Category: Leukemias